MNXR167895: reaction in the MetaNetX namespace

Reaction: hexadecanoate + H(+) + sn-glycero-3-phosphoethanolamine = 1-hexadecanoyl-sn-glycero-3-phosphoethanolamine + H2O
Mass and charge balanced.
Compounds:
- hexadecanoate (MNXM108; chebi:7896), C16H31O2, charge -1, SMILES CCCCCCCCCCCCCCCC(=O)[O-]
- H(+) (MNXM1; mnx:PROTON), H, charge 1, SMILES [H+]
- sn-glycero-3-phosphoethanolamine (MNXM734941; chebi:143890), C5H14NO6P, charge 0, SMILES [NH3+]CCOP(=O)([O-])OC[C@H](O)CO
- 1-hexadecanoyl-sn-glycero-3-phosphoethanolamine (MNXM32511; chebi:73004), C21H44NO7P, charge 0, SMILES CCCCCCCCCCCCCCCC(=O)OC[C@@H](O)COP(=O)([O-])OCC[NH3+]
- H2O (WATER; mnx:WATER), H2O, charge 0, SMILES [H]O[H]

The same reaction in each source database:
- Rhea 40891: 1-hexadecanoyl-sn-glycero-3-phosphoethanolamine + H2O = sn-glycero-3-phosphoethanolamine + hexadecanoate + H(+)
